# TREML2
Organism: Homo sapiens
Protein name: Trem-like transcript 2 protein

Receptors in cell-cell communication lists:
1. ADGRF5 (Adhesion G protein-coupled receptor F5): listed by Cellinker (via LIANA)
2. ANTXR1 (Anthrax toxin receptor 1): listed by Cellinker (via LIANA)